ERBB2IP: innate immunity interactions
Curated in InnateDB. Organism: Homo sapiens.

- ERBB2IP physically associates with NOD2 (physical association). anti bait coimmunoprecipitation, monocyte, peripheral blood, PMID 18684957
- NOD2 and RAC1 physically associate with ERBB2IP (physical association). anti bait coimmunoprecipitation, monocyte, peripheral blood, PMID 18684957